Pathway figure: Insights into Eyestalk Ablation Mechanism to Induce Ovarian Maturation in the Black Tiger Shrimp
Paper: Insights into Eyestalk Ablation Mechanism to Induce Ovarian Maturation in the Black Tiger Shrimp. Umaporn Uawisetwathana, et al. PLoS One. 2011;6(9):e24427. PMC3168472, F6

Caption: Eyestalk ablation releases gonad- or vitellogenesis- inhibiting hormones (GIH or VIH) allowing a synthesis of yolk protein. GnRH activates the calcium signaling pathway resulting in increased levels of intracellular calcium ion through the GnRH signaling and calcium signaling pathways, which subsequently activates folliculogenesis, estradiol and progesterone production in ovary. Progesterone may then induce progesterone-mediated oocyte maturation process from oocyte stage 1 to 4; Oc1–4. “XX” indicates that this type of cell is not known in shrimp but it is pituitary gonadotrope cell in other organisms. Abbreviation: GnRH: gonadotropin-releasing hormone receptor; GIH: gonad inhibiting hormones; VIH: vitellogenesis inhibiting hormones; GV: germinal vesicle; GVBD: germinal vesicle breakdown.
